SynGO synapse annotation of Gnb5
GO-CAM causal activity model. Organism: Mus musculus.
Rationale: Fig.5: "Subcellular localization of RGS7, Gβ5 and R7BP in PCs" - "Immunoreactivity for RGS7 and Gβ5 showed virtually the same subcellular localization in PCs (Figures 5A,B,D,E). Immunoparticles for both proteins were primarily detected postsynaptically in dendritic shafts and dendritic spines of PCs (83.5% of RGS7; n = 4.417; and 82.8% of Gβ5; n = 2.253), with low labeling detected in presynaptic terminals and axons (16.5% of RGS7; n = 871; and 17.2% of Gβ5; n = 469; Figures 5A,B,D,E). Postsynaptically, labeling for RGS7 and Gβ5 was found primarily along the plasma membrane (28.9% of RGS7; n = 1.536; and 27.3% of Gβ5; n = 747) but also associated with the endoplasmic reticulum (ER) cisterna of dendritic shafts and spine apparatus (54.6% of RGS7; n = 2.899; and 55.5% of Gβ5; n = 1.516; Figures 5A,B,D,E). RGS7 and Gβ5 were observed primarily at extrasynaptic and perisynaptic positions in dendritic spines establishing synaptic contact with parallel fiber AT (Figures 5A,B,D,E).". Experimental description: - "Six adults (P60) C57BL/6 mice obtained from the Animal House Facility, School of Medicine, University of Castilla-La Mancha, were used in this study"
Gene products: Gnb5

Annotated activities:
1. activity of Gnb5 [electron microscopy, immunodetection assay: PMID 27965545]
   occurs in: postsynaptic membrane (part of cerebellum) [PMID 27965545]
2. activity of Gnb5 [electron microscopy, immunodetection assay: PMID 27965545]
   occurs in: postsynaptic membrane (part of parallel fiber to Purkinje cell synapse) [PMID 27965545]